ZDB-PUB-200524-19 kdm1a Drer
GO-CAM causal activity model. Organism: Danio rerio.
Gene products: kdm1a

Activities:
1. histone deacetylase activity, enabled by kdm1a [PMID 32444613]